MNXR157717: Galactolipid galactosyltransferase(18:1(9Z)/16:3(6Z,9Z,12Z))

Reaction: 1,2-Diacyl-sn-glycerol(16:1(9Z)/16:2(9Z,12Z)) + Digalactosyl-diacylglycerol(18:1(9Z)/16:3(6Z,9Z,12Z)) = 1,2-Diacyl-3-O-galactosyl-sn-glycerol(16:1(9Z)/16:2(9Z,12Z)) + 1,2-Diacyl-3-O-galactosyl-sn-glycerol(18:1(9Z)/16:3(6Z,9Z,12Z))
Not balanced or not checked.
Compounds:
- 1,2-Diacyl-sn-glycerol(16:1(9Z)/16:2(9Z,12Z)) (MNXM1091521; biggM:12dgr1619Z162n4)
- Digalactosyl-diacylglycerol(18:1(9Z)/16:3(6Z,9Z,12Z)) (MNXM1092842; biggM:dgdg1819Z163n4)
- 1,2-Diacyl-3-O-galactosyl-sn-glycerol(16:1(9Z)/16:2(9Z,12Z)) (MNXM1093367; biggM:mgdg1619Z162n4)
- 1,2-Diacyl-3-O-galactosyl-sn-glycerol(18:1(9Z)/16:3(6Z,9Z,12Z)) (MNXM1093375; biggM:mgdg1819Z163n4)

The same reaction in each source database:
- BiGG GGGT_OLE_HDTE_10_h (Galactolipid galactosyltransferase(18:1(9Z)/16:3(6Z,9Z,12Z))): Digalactosyl-diacylglycerol(18:1(9Z)/16:3(6Z,9Z,12Z)) + 1,2-Diacyl-sn-glycerol(16:1(9Z)/16:2(9Z,12Z)) = 1,2-Diacyl-3-O-galactosyl-sn-glycerol(16:1(9Z)/16:2(9Z,12Z)) + 1,2-Diacyl-3-O-galactosyl-sn-glycerol(18:1(9Z)/16:3(6Z,9Z,12Z))
